Organism: Homo sapiens

Ligands in cell-cell communication lists:
1. NOTCH1 (Neurogenic locus notch homolog protein 1): listed by Baccin 2019 (via LIANA), HPMR (via LIANA), Kirouac 2010 (via LIANA), OmniPath ligrecextra; most lists have ligand and receptor the other way round; PMID 23086448, 7697721, 11006133, 21820430, 18495817, 18660822, 17537801, 16713569, 22390640
2. NOTCH2 (Neurogenic locus notch homolog protein 2): listed by Baccin 2019 (via LIANA), HPMR (via LIANA), Kirouac 2010 (via LIANA), OmniPath ligrecextra; most lists have ligand and receptor the other way round; PMID 10958687, 23965337, 10551863
3. NOTCH3 (Neurogenic locus notch homolog protein 3): listed by Baccin 2019 (via LIANA), HPMR (via LIANA), Kirouac 2010 (via LIANA), OmniPath ligrecextra; most lists have ligand and receptor the other way round; PMID 11006133, 12482954, 22487239, 14714274
4. CD46 (Membrane cofactor protein): listed by CellChatDB (via LIANA), CellChatDB v2, Cellinker (via LIANA); most lists have ligand and receptor the other way round; CD46 signalling; cell-cell contact; PMID 23086448
5. NOTCH4 (Neurogenic locus notch homolog protein 4): listed by Baccin 2019 (via LIANA), Kirouac 2010 (via LIANA), OmniPath ligrecextra; most lists have ligand and receptor the other way round

Receptor: JAG1
Protein name: Protein jagged-1